2,4,6-trinitrophenol hydride-Meisenheimer complex (cpd32799) in ModelSEED biochemistry

formula C6H3N3O7, charge -2, mass 229.106; SMILES O=C1C(=[N+]([O-])[O-])C=C([N+](=O)[O-])CC1=[N+]([O-])[O-]; InChIKey CWONNDBMKFAIAL-UHFFFAOYSA-N

Synonyms: O-[3-nitro-5-(oxidonitroso)-4-oxocyclohex-2-en-1-ylidenenitroso]oxidanidolate

MetaCyc CPD-17567

Formed in:
- Oxidized-Factor-F420 + 2,4,6-trinitrophenol dihydride-Meisenheimer complex, aci-nitro form <=> Reduced-Factor-F420 + 2,4,6-trinitrophenol hydride-Meisenheimer complex (rxn46304, EC 1.3.98.-)
Consumed in:
- H+ + Oxidized-Factor-F420 + 2,4,6-trinitrophenol hydride-Meisenheimer complex <=> Reduced-Factor-F420 + 2,4,6-TNP (rxn41358, EC 1.3.98.M5)